STX5 (syntaxin 5)
Homo sapiens, PhosphoSitePlus regulatory sites

Protein type: Membrane protein, integral
UniProt: Q13190-2

Modified sites with a known effect (1):
- K270 ubiquitylation: AAHSEILkYFQSVTS | domain SNARE | function: molecular association, regulation | process: cell cycle regulation | protein binding: BET1 (disrupted); NSFL1C (induced) | note: regulation of Golgi structure assembly, Golgi fragmentation | PMID 27404360
